BHLHE40: innate immunity interactions
Curated in InnateDB. Organism: Homo sapiens.

AES interacts with BHLHE40 (physical association). two hybrid, PMID 25416956
BHLHE40 interacts with AAMP (physical association). two hybrid, PMID 25416956
BHLHE40 interacts with AANAT (physical association). two hybrid, PMID 25416956